Chorismate biosynthesis in Streptococcus thermophilus (strain ATCC BAA-491 / LMD-9)

Class: Metabolic intermediate biosynthesis

Sub-pathway: chorismate from D-erythrose 4-phosphate and phosphoenolpyruvate
Step 2 of 7: 3-dehydroquinate synthase, gene aroB (STER_0690), UniProt Q03LH4, EC 4.2.3.4
  7-phospho-2-dehydro-3-deoxy-D-arabino-heptonate = 3-dehydroquinate + phosphate [RHEA:21968]
  Cofactors: Co(2+), Zn(2+), NAD(+)
  Location: Cytoplasm
  Function: Catalyzes the conversion of 3-deoxy-D-arabino-heptulosonate 7-phosphate (DAHP) to dehydroquinate (DHQ).
  Evidence for the pathway: by sequence model
Step 3 of 7: 3-dehydroquinate dehydratase, gene aroD (STER_0688), UniProt Q03LH6, EC 4.2.1.10
  3-dehydroquinate = 3-dehydroshikimate + H2O [RHEA:21096]
  Evidence for the pathway: by sequence model
Step 4 of 7: Shikimate dehydrogenase (NADP(+)), gene aroE (STER_0689), UniProt Q03LH5, EC 1.1.1.25
  shikimate + NADP(+) = 3-dehydroshikimate + NADPH + H(+) [RHEA:17737]
  Function: Involved in the biosynthesis of the chorismate, which leads to the biosynthesis of aromatic amino acids. Catalyzes the reversible NADPH linked reduction of 3-dehydroshikimate (DHSA) to yield shikimate (SA).
  Evidence for the pathway: by sequence model
Step 5 of 7: Shikimate kinase, gene aroK (STER_0696), UniProt Q03LG8, EC 2.7.1.71
  shikimate + ATP = 3-phosphoshikimate + ADP + H(+) [RHEA:13121]
  Cofactors: Mg(2+)
  Location: Cytoplasm
  Function: Catalyzes the specific phosphorylation of the 3-hydroxyl group of shikimic acid using ATP as a cosubstrate.
  Evidence for the pathway: by sequence model
Step 6 of 7: 3-phosphoshikimate 1-carboxyvinyltransferase, gene aroA (STER_0695), UniProt Q03LG9, EC 2.5.1.19
  3-phosphoshikimate + phosphoenolpyruvate => 5-O-(1-carboxyvinyl)-3-phosphoshikimate + phosphate [RHEA:21256]
  Location: Cytoplasm
  Evidence for the pathway: by sequence model
Step 7 of 7: Chorismate synthase, gene aroC (STER_0691), UniProt Q03LH3, EC 4.2.3.5
  5-O-(1-carboxyvinyl)-3-phosphoshikimate = chorismate + phosphate [RHEA:21020]
  Cofactors: FMNH2
  Evidence for the pathway: by sequence model
